LXR-LPCAT3-ERS signaling pathway
Research progress, challenges and perspectives of phospholipids metabolism in the LXR-LPCAT3 signaling pathway and its relation to NAFLD (Review). Junmin Wang, et al. Int J Mol Med. 2024 Apr;53(4). PMC10903931, F5

LXR-LPCAT3-ERS signaling pathway. LXR affects LPCAT3 on the cell membrane, thus regulating signaling molecules associated with the ER. ER stability is maintained by three UPR pathways: PERK, ATF6 and IRE1α. Phosphorylated of PERK activates downstream EIF2α phosphorylation, regulating the expression of downstream ATF4 and CHOP expression. ATF6 directly influences XBP1 expression. IRE1α modulates the expression of downstream molecules such as ASK1, JNK and NF-κB. Under pathological conditions, aberrant activation of these pathways can alter inflammatory factor expression, leading to ER stress and cell apoptosis. LXR, liver X receptor alpha; LPCAT3, lyso-phosphatidyl-choline acyltransferase 3; ERS, ER stress; ER, endoplasmic reticulum; UP, unfolded protein; UPR, UP response; PERK, protein kinase-like ER kinase; ATF, activating transcription factor; IRE1α, inositol requiring enzyme-1α; EIF2α, eukaryotic initiation factor 2 alpha; CHOP, C/EBP homologous protein; XBP1, X-box binding protein 1; ASK1, apoptosis signal-regulating kinase 1; JNK, c-Jun N-terminal kinase; NK-κB, nuclear factor kappa B; TRAF2, TNF receptor associated factor 2

Possible Homo sapiens genes, matched automatically to the figure's text: LPCAT3, TRAF2, XBP1, ATF6, TNF, EIF2A, ATF4
